Pathway: phosphatidylethanolamine biosynthesis
Organism: Nitrosospira multiformis (strain ATCC 25196 / NCIMB 11849 / C 71)

Class: Phospholipid metabolism

Sub-pathway: phosphatidylethanolamine from CDP-diacylglycerol
Step 2 of 2: Phosphatidylserine decarboxylase proenzyme, gene psd (Nmul_A0681), UniProt Q2YB83, EC 4.1.1.65
  a 1,2-diacyl-sn-glycero-3-phospho-L-serine + H(+) = a 1,2-diacyl-sn-glycero-3-phosphoethanolamine + CO2 [RHEA:20828]
  Cofactors: pyruvate
  Location: Cell membrane; Peripheral membrane protein
  Function: Catalyzes the formation of phosphatidylethanolamine (PtdEtn) from phosphatidylserine (PtdSer).
  Evidence for the pathway: by sequence model
